alginate degradation (MetaCyc pathway; reactions matched in BKMS-react)

1. 2-dehydro-3-deoxy-D-gluconate + NADP+ = (4S,5S)-4,5-dihydroxy-2,6-dioxohexanoate + NADPH + H+
   enzyme: 2-dehydro-3-deoxy-D-gluconate 6-dehydrogenase (EC 1.1.1.126)
   note: natural substrates
   ids: KEGG R01543; MetaCyc RXN-13040; BRENDA BR29192
2. ATP + 2-dehydro-3-deoxy-D-gluconate = ADP + 2-dehydro-3-deoxy-6-phospho-D-gluconate
   enzyme: 2-dehydro-3-deoxyglucono/galactono-kinase (EC 2.7.1.178); 2-dehydro-3-deoxygluconokinase (EC 2.7.1.45) [Escherichia coli K-12 kdgK; Bacillus subtilis subsp. subtilis str. 168 kdgK]; dehydrogluconokinase (EC 2.7.1.13)
   note: natural substrates
   ids: KEGG R01541; MetaCyc DEOXYGLUCONOKIN-RXN; SABIO-RK 1705; BRENDA BR47415
3. alginate = 4-deoxy-alpha-L-erythro-hex-4-enopyranuronate-alpha-L-guluronate
   enzyme: guluronate-specific alginate lyase (EC 4.2.2.11)
   note: natural substrates
   ids: MetaCyc 4.2.2.11-RXN
4. alginate = 4-deoxy-alpha-L-erythro-hex-4-enopyranuronate-beta-D-mannuronate
   enzyme: mannuronate-specific alginate lyase (EC 4.2.2.3)
   note: natural substrates
   ids: MetaCyc 4.2.2.3-RXN
5. 4-deoxy-alpha-L-erythro-hex-4-enopyranuronoside = 4-deoxy-L-erythro-hex-4-enopyranuronate
   enzyme: oligo-alginate lyase (EC 4.2.2.26)
   note: natural substrates
   ids: MetaCyc RXN-13034
6. 4-deoxy-L-erythro-hex-4-enopyranuronate = (4S,5S)-4,5-dihydroxy-2,6-dioxohexanoate
   enzyme: no enzyme assigned
   note: natural substrates
   ids: MetaCyc RXN-12877
Gene names in square brackets are Swiss-Prot proteins with that EC number.